MNXR173623: (+)-columbianetin,NADPH:oxygen oxidoreductase

Reaction: H(+) (MNXM1) + O2 (MNXM735438) + (S)-columbianetin (MNXM735874) + NADPH (MNXM738702) = angelicin (MNXM3913) + acetone (MNXM398) + NADP(+) (MNXM5) + 2 H2O (WATER)
Mass and charge balanced.
Compounds:
- H(+) (MNXM1; mnx:PROTON), H, charge 1, SMILES [H+]
- O2 (MNXM735438; chebi:15379), O2, charge 0, SMILES O=O
- (S)-columbianetin (MNXM735874; chebi:437678), C14H14O4, charge 0, SMILES CC(C)(O)[C@@H]1CC2=C(C=CC3=C2OC(=O)C=C3)O1
- NADPH (MNXM738702; chebi:57783), C21H26N7O17P3, charge -4, SMILES NC(=O)C1=CN([C@@H]2O[C@H](COP(=O)([O-])OP(=O)([O-])OC[C@H]3O[C@@H](N4C=NC5=C4N=CN=C5N)[C@H](OP(=O)([O-])[O-])[C@@H]3O)[C@@H](O)[C@H]2O)C=CC1
- angelicin (MNXM3913; chebi:28928), C11H6O3, charge 0, SMILES O=C1C=CC2=CC=C3OC=CC3=C2O1
- acetone (MNXM398; chebi:15347), C3H6O, charge 0, SMILES CC(C)=O
- NADP(+) (MNXM5; chebi:58349), C21H25N7O17P3, charge -3, SMILES NC(=O)C1=CC=C[N+]([C@@H]2O[C@H](COP(=O)([O-])OP(=O)([O-])OC[C@H]3O[C@@H](N4C=NC5=C4N=CN=C5N)[C@H](OP(=O)([O-])[O-])[C@@H]3O)[C@@H](O)[C@H]2O)=C1
- H2O (WATER; mnx:WATER), H2O, charge 0, SMILES [H]O[H]
EC numbers: 1.14.13.115 (Transferred entry: 1.14.14.148)

The same reaction in each source database:
- ModelSEED rxn15897 ((+)-columbianetin,NADPH:oxygen oxidoreductase; R09002): NADPH + O2 + H+ + (+)-Columbianetin = 2 H2O + NADP + Acetone + Angelicin
